A compound

Properties
* Formula: C6H9NO5
* Exact mass: 175.0481
* Mol weight: 175.14

Classification
* Lipids > FA  Fatty acyls > FA01 Fatty Acids and Conjugates > FA0110 Amino fatty acids

This compound is 2-Amino-3-oxoadipate.
KEGG compound C05520
Also called: 2-Amino-3-oxohexanedioic acid

Cross-references
* PubChem: 7865
* LIPIDMAPS: LMFA01100036
* NIKKAJI: J2.368.971E
